FAP: BMP
Organism: Homo sapiens
SIGNOR pathway: SIGNOR-FapBMP

Recent findings support the hypothesis that Fibro/Adipogenic Progenitors (FAPs) are the cell population responsible for Heterotopic Ossification (HO) in skeletal muscle. FAPs are able to differentiate into osteoblasts when stimulated with Bone Morphogenetic Proteins (BMPs). These cytokines bind Type I and Type II serine/threonine receptors that transduce signal into the cell. SMAD-dependent pathway and SMAD-independent pathway (a MAPK signal transduction) up-regulate osteogenic transcription factors, such as RUNX2, DLX5 and SP7, starting osteoblast differentiation.

Causal relations, from stimulus to outcome:
1. SMAD1/5/8 (protein family: SMAD9, SMAD1, SMAD5) is a component of SMAD1/5/8/SMAD4 (complex).
  Evidence (PMID 20957627; Homo sapiens): Whereas alk5 signalling is mediated by phosphorylation of smad2 and smad3 proteins, alk1 signalling is mediated by smad1, smad5, and smad8. Activated smads form a complex with the common smad (co-smad; smad4 in mammals) and shuttle into the nucleus.
2. BMP2 (Bone morphogenetic protein 2) up-regulates BMP2 by binding.
  Evidence (PMID 11178121; Homo sapiens, muscle): Bmps are dimeric proteins with a single interchain disulfide bond. The dimeric conformation is an absolute requirement for the biological action and interaction with receptors
3. BMP2 up-regulates the activity of BMPR2 by binding; target in BMPR1A/1B/2.
  Evidence (PMID 7791754; Chlorocebus aethiops): Under our assay conditions, bmp-2 binds better to bmpr-ii in combination with actr-i or bmpr-ib than in combination with bmpr-ia
4. BMP2 up-regulates SMAD1/5/8 (protein family) (indirect).
  Evidence (PMID 22298955; Homo sapiens; inferred from 70% of family members): Neogenin, a transmembranous protein, was reported to regulate bmp receptor association with lipid raft, where bmp induces canonical smad1/5/8 phosphorylation.
5. BMP2 up-regulates the activity of BMPR1A by binding.
  Evidence (PMID 18937504; in vitro): Here we report the high-resolution NMR structure of BMPR-IA ECD in solution, revealing that a large part of the ligand-binding epitope is unfolded and flexible before formation of the complex. The binding beta4beta5 loop of BMPR-IA passes through a structural rearrangement upon BMP-2 binding.
6. BMP2 up-regulates BMPR1A by binding.
  Evidence (PMID 26330344): BMP interacts with specific receptors on the cell surface, BMP receptor types 1 and 2 (BMPr1 and BMPr2).
7. BMP2 up-regulates MAPK14 (indirect).
  Evidence (PMID 12589053; Homo sapiens): Specific inhibitors for p38 kinase inhibited bmp2-induced adipocytic differentiation and transcriptional activation of ppargamma, whereas overexpression of smad6 had no effect on transcriptional activity of ppargamma.
8. BMP2 up-regulates BMPR2 by binding; target in BMPR1A/1B/2.
  Evidence (PMID 7791754; Homo sapiens): Bmpr-ii is a transmembrane serine/threonine kinase that binds bmp-2 and bmp-7 in association with multiple type i receptors, including bmpr-ia/brk1, bmpr-ib, and actr-i, which is also an activin type i receptor.
9. BMPR1A (Bone morphogenetic protein receptor type-1A) up-regulates the activity of SMAD1/5/8 (protein family) by phosphorylation.
  Evidence (PMID 19620713; Mus musculus, C3H10T1/2 cell): The expression of CA-BMPr1A and CA-BMPr1B mRNA was confirmed by RT-PCR using appropriate primers to distinguish expression of the constitutively active receptors from endogenous BMP receptors; specific antibodies for these receptors were not available. However, the functional effects of their expression, i.e., phosphorylation of Smad1/5/8 and p38 MAPK, verify overexpression of the constitutively active receptors (Fig. 3B). Thus, their overexpression provoked a substantial rise in the phosphorylation of Smad1/5/8 and p38 MAPK, known downstream phosphorylated intermediates in the BMP signaling pathway (Fig. 3B) (16, 17).
  Evidence (PMID 9442019; Homo sapiens, C2C12 cell, HEK-293-EBNA cell, L-6 myoblast cell): In this study, we isolated human Smad5 and found that Smad5 was involved in BMP-2 signaling cascades, which mediate the bone-inducing effects of BMP-2. Smad5 was directly serine-phosphorylated by BMPIR through a physical interaction. The activated Smad5 subsequently formed a complex with DPC4, and this complex was then translocated to the nucleus.
10. BMPR1A up-regulates BMPR2 by binding.
  Evidence (PMID 10712517; Mus musculus): Using several complementary approaches, we investigated the formation of homomeric and heteromeric complexes between the two known bmp type i receptors
11. BMPR1A up-regulates the activity of MAPK14 (indirect).
  Evidence (PMID 19620713; Mus musculus): The expression of CA-BMPr1A and CA-BMPr1B mRNA was confirmed by RT-PCR using appropriate primers to distinguish expression of the constitutively active receptors from endogenous BMP receptors; specific antibodies for these receptors were not available. However, the functional effects of their expression, i.e., phosphorylation of Smad1/5/8 and p38 MAPK, verify overexpression of the constitutively active receptors (Fig. 3B). Thus, their overexpression provoked a substantial rise in the phosphorylation of Smad1/5/8 and p38 MAPK, known downstream phosphorylated intermediates in the BMP signaling pathway (Fig. 3B) (16, 17).
12. BMPR1A up-regulates the activity of MAP3K7 (indirect).
  Evidence (PMID 8533096; Mus musculus): We also examined whether TAK1 was activated by bone morphogenetic protein (BMP). BMP-4 also stimulated TAK1 activity in a time- and dose-dependent manner
13. BMPR2 (Bone morphogenetic protein receptor type-2) up-regulates BMPR1A by phosphorylation; acting in BMPR1A/1B/2; target in BMPR1A/1B/2.
  Evidence (PMID 18756288; Homo sapiens): Bmp ligands bind to the bmp receptors bmpr1 and bmpr2, and bmpr2 then phosphorylates and activates bmpr1.
14. BMPR2 up-regulates BMPR1A by binding.
  Evidence (PMID 7791754; Chlorocebus aethiops): Bmpr-ii is a transmembrane serine/threonine kinase that binds bmp-2 and bmp-7 in association with multiple type i receptors, including bmpr-ia/brk1, bmpr-ib, and actr-i, which is also an activin type i receptor.
15. BMPR2 up-regulates the activity of BMPR1A by binding.
  Evidence (PMID 10712517; Mus musculus): Using several complementary approaches, we investigated the formation of homomeric and heteromeric complexes between the two known BMP type I receptors (BR-Ia and BR-Ib) and the BMP type II receptor (BR-II). Coimmunoprecipitation studies detected the formation of heteromeric and homomeric complexes among all the BMP receptor types even in the absence of ligand.
16. MAPK14 (Mitogen-activated protein kinase 14) up-regulates the activity of SP7 by phosphorylation.
  Evidence (PMID 20682789; Mus musculus): We therefore propose that Osterix binds to Sp1 sequences on target gene promoters and that its phosphorylation by p38 enhances recruitment of coactivators to form transcriptionally active complexes
17. MAPK14 up-regulates the activity of DLX5 by phosphorylation at Ser34 (MHHPSQEsPTLPESS).
  Evidence (PMID 18056716; Mus musculus): We show that Dlx5 is a novel substrate for p38 MAPK in vitro and in vivo and that Ser-34 and Ser-217 are the sites phosphorylated by p38
18. MAPK14 up-regulates the activity of RUNX2 by phosphorylation.
  Evidence (PMID 20551513; Mus musculus): Mechanistic analysis revealed that the TAK1–MKK3/6–p38 MAPK axis phosphorylated Runx2, promoting its association with the coactivator CREB-binding protein (CBP), which was required to regulate osteoblast genetic programs. These findings reveal an in vivo function for p38β and establish that MAPK signaling is essential for bone formation in vivo.
19. MAP3K7 (Mitogen-activated protein kinase kinase kinase 7) up-regulates the activity of MAP3K7 by phosphorylation at Ser192 (HMTNNKGsAAWMAPE), Thr178 (LKICDFGtACDIQTH), Thr184 (GTACDIQtHMTNNKG), Thr187 (CDIQTHMtNNKGSAA).
  Evidence (PMID 10702308; Homo sapiens): A mutant of TAK1 that lacks kinase activity is not phosphorylated either following IL-1 treatment or when coexpressed with TAB1, indicating that TAK1 phosphorylation is due to autophosphorylation. Furthermore, mutation to alanine of a conserved serine residue (Ser-192) in the activation loop between kinase domains VII and VIII abolishes both phosphorylation and activation of TAK1. These results suggest that IL-1 and ectopic expression of TAB1 both activate TAK1 via autophosphorylation of Ser-192.
  Evidence (PMID 20538596; in vitro): Analyses of phosphorylation site mutants of the activation segment indicate that autophosphorylation of Ser-192 precedes TAB1 phosphorylation and is followed by sequential phosphorylation of Thr-178, Thr-187, and finally Thr-184. Finally, we present a model for the chronological order of events governing TAB1-induced TAK1 autoactivation.
20. MAP3K7 up-regulates the activity of MAP2K3 by phosphorylation.
  Evidence (PMID 21902831; Homo sapiens, myoblast): TAK1 can phosphorylate and activate MAP kinase kinase 3/6 (MKK3/6), and numerous studies have demonstrated a requirement for MKK3/6 activity in the initiation of myoblast differentiation, again in a p38-dependent manner.
  Evidence (PMID 17299140; Mus musculus): Taken together, our data indicate that TAK1 and TAB1 play a pivotal role as upstream signal transducers activating the MKK3-p38 MAPK signaling cascade that leads to the induction of type I collagen expression by TGF-beta(1). In addition, our findings also suggest that TAK1 has a novel function in regulation of the steady-state protein levels of MKK3 and p38 MAPK.
21. MAP3K7 up-regulates the activity of MAP2K6 by phosphorylation.
  Evidence (PMID 11460167; Homo sapiens): The activity of tak1 to phosphorylate mkk6, which activates the jnk-p38 kinase pathway, is directly regulated by k63-linked polyubiquitination
  Evidence (PMID 21902831; Homo sapiens): Tak1 can phosphorylate and activate map kinase kinase 3/6 (mkk3/6), and numerous studies have demonstrated a requirement for mkk3/6 activity in the initiation of myoblast differentiation, again in a p38-dependent manner.
22. DLX5 (Homeobox protein DLX-5) increases the expression of RUNX2 by transcriptional regulation (indirect).
  Evidence (PMID 22298955; Homo sapiens): Dlx5 can drive runx2 expression and osteogenic differentiation in developing cranial suture mesenchyme , indicat-ing that dlx5 can work as an upstream gene of runx2.
  Evidence (PMID 17335796; Homo sapiens): Dlx5 can drive runx2 expression and osteogenic differentiation in developing cranial suture mesenchyme.
23. DLX5 up-regulates Osteoblast_differentiation (phenotype) (indirect).
  Evidence (PMID 12000792; Mus musculus): In conclusion, Dlx5 and Dlx6 are dynamic regulators of mammalian development, which are absolutely required for proper craniofacial and skeletal development and which display overlapping genetic functions in all tissues in which they are expressed. In addition, they appear to act as essential regulators of chondrogenesis and osteogenesis.
24. RUNX2 (Runt-related transcription factor 2) increases the expression of BMP2 by transcriptional regulation (indirect).
  Evidence (PMID 15765505; Homo sapiens): Runx2 is an important mediator of the expression of bmp-2 in response to fgf stimulation in cranial bone development
25. RUNX2 increases the expression of RUNX2 by transcriptional regulation (indirect).
  Evidence (PMID 11331591; Mus musculus): Together, these results suggest that the inhibition of cbfa1 transcription by TGF-_ requires both the presence of CBFA1 and CBFA1 binding to the cbfa1 promoter.
26. RUNX2 up-regulates SP7 by transcriptional regulation (indirect).
  Evidence (PMID 16574347; Mus musculus): Osx promoter activity was up-regulated by 2 fold after Runx2 over-expression in ATDC5 cells. Osx Is Phosphorylated by p38 at Ser-73 and Ser-77
27. RUNX2 up-regulates Osteoblast_differentiation (phenotype) (indirect).
  Evidence (PMID 9182762; Mus musculus): Osf2/cbfa1 as an osteoblast-specific transcription factor and as a regulator of osteoblast differentiation
28. SP7 (Transcription factor Sp7) up-regulates Osteoblast_differentiation (phenotype) (indirect).
  Evidence (PMID 11792318; Mus musculus): Our results established that the novel transcription factor Osx is required for osteoblast differentiation and hence for bone formation.
29. SMAD1/5/8/SMAD4 (complex: SMAD4, SMAD1/5/8) up-regulates DLX5 by transcriptional regulation (indirect).
  Evidence (PMID 12815054; Mus musculus, C2C12 cell): Over-expression of Smad1 or Smad5, mediators of BMP-signaling, also induced Dlx5 expression even in the absence of BMP-2 treatment concomitant with positive ALP staining
30. SMAD1/5/8/SMAD4 (complex) up-regulates RUNX2 by transcriptional regulation (indirect).
  Evidence (PMID 27563484; Homo sapiens): Smad1/5/8-Smad4 complex transcribed Runx2 expression, as they complex with Runx2 to initiate other osteoblast gene expression.
  Evidence (PMID 11073979; Mus musculus, C2C12 cell): As shown in Fig. 8A, overexpression of Smad5 by itself induced Runx2 expression even in the absence of BMP-2 (lane 5). Western blot analysis also confirmed the induced level of Runx2 protein in C2C12-Sm5 cells (Fig. 8B)
31. SMAD1/5/8/SMAD4 (complex) up-regulates the activity of RUNX2 by binding.
  Evidence (PMID 15573378; Homo sapiens, HeLa cell): The Runx2 WT and deletion constructs (1 –495, 1–464, and 1–432) all physically interact with the BMP2 responsive Smad 1
32. MAP2K3 (Dual specificity mitogen-activated protein kinase kinase 3) up-regulates the activity of MAPK14 by phosphorylation at Tyr182 (TDDEMTGyVATRWYR), Thr180 (RHTDDEMtGYVATRW).
  Evidence (PMID 8622669; Homo sapiens): Mkk3 is a protein kinase that phosphorylates and activates p38 map kinase but does not phosphorylate the related jnk or erk map kinases.
  Evidence (PMID 7839144; Chlorocebus aethiops): Two human MAP kinase kinases (MKK3 and MKK4) were cloned that phosphorylate and activate p38 MAP kinase.
  Evidence (PMID 8622669; Homo sapiens): Mkk3 is a protein kinase that phosphorylates and activates p38 map kinase but does not phosphorylate the related jnk or erk map kinases. MKK3 is therefore a specific activator of p38 MAP kinase that is independent of the JNK and ERK signaling pathways.
  Evidence (PMID 7535770; Homo sapiens, neutrophil, macrophage, monocyte): Recently, two map kinase kinases (mkk3 and mkk4) that activate p38 map kinase have been identified. the mechanism of p38 activation is mediated by dual phosphorylation on thr-180 and tyr-182.
33. MAP2K6 (Dual specificity mitogen-activated protein kinase kinase 6) up-regulates the activity of MAPK14 by phosphorylation at Tyr182 (TDDEMTGyVATRWYR), Thr180 (RHTDDEMtGYVATRW).
  Evidence (PMID 8974401; Homo sapiens, COS-7 cell): A MAP kinase kinase kinase (MAPKKK), termed ASK1, was identified that activated two different subgroups of MAP kinase kinases (MAPKK), SEK1 (or MKK4) and MKK3/MAPKK6 (or MKK6), which in turn activated stress-activated protein kinase (SAPK, also known as JNK; c-Jun amino-terminal kinase) and p38 subgroups of MAP kinases, respectively.
  Evidence (PMID 8622669; Chlorocebus aethiops): These data indicate that mkk6 phosphorylates p38 map kinase on thr-180 and tyr-182, the sites of phosphorylation that activate p38 map kinase
  Evidence (PMID 10480932; Homo sapiens): We have found that p38 mitogen-activated protein kinase, and its direct activator MKK6 are rapidly activated in response to TGF-beta.
  Evidence (PMID 20551513; Homo sapiens): Expression of a constitutively active mutant of MKK6 (MKK6-glu) (39), but not a kinase-inactive mutant of MKK6 (MKK6-K82A) (39), strongly promoted human MSC differentiation to osteoblasts as shown by increased ALP activity and extracellular matrix mineralization (Figure 4E). Furthermore, MKK6-glu–expressing osteoblasts were treated with inhibitors of p38, JNK, and MEK (Figure 4F). Only treatment with the p38 inhibitor SB203580 blocked the effects of MKK6-glu.
34. MAP2K6 up-regulates the activity of MAP2K6 by phosphorylation.
  Evidence (PMID 10347227; Homo sapiens, HEK-293 cell): However, the autocatalytic activities of both mkk6 and mkk7 were enhanced by their coexpression with either mekk3 or mekk2.

Genes: BMP2, BMPR1A, BMPR2, DLX5, MAP2K3, MAP2K6, MAP3K7, MAPK14, RUNX2, SMAD1, SMAD4, SMAD5, SMAD9, SP7